Valine, leucine and isoleucine biosynthesis (""""leucine"""") in Arabidopsis thaliana
Subsystem of OptFlux repository model AraGEM, a genome-scale metabolic model of Arabidopsis thaliana. It holds 2 reactions and 2 genes.

1. 2-Isopropylmalate hydro-lyase, EC 4.2.1.33
   (2S)-2-Isopropylmalate <=> 2-Isopropylmaleate + H2O_c  (cytosol)
   Genes: AT2G43090

2. 3-Isopropylmalate hydro-lyase, EC 4.2.1.33
   (2R,3S)-3-Isopropylmalate <=> 2-Isopropylmaleate + H2O_c  (cytosol)
   Genes: AT2G43090 or IIL1 [AT4G13430]

Genes: AT2G43090, IIL1